Organism: Listeria monocytogenes serotype 4b (strain F2365)

Member: Ethanolamine ammonia-lyase small subunit, gene eutC (LMOf2365_1186), UniProt Q720Q2, EC 4.3.1.7
  ethanolamine = acetaldehyde + NH4(+) [RHEA:15313]
  Cofactors: adenosylcob(III)alamin
  Location: Bacterial microcompartment
  Evidence for the pathway: by sequence model

Pathway: ethanolamine degradation (amine and polyamine degradation) in Listeria monocytogenes serotype 4b (strain F2365).
